SAP18 (Sin3A-associated protein, 18kDa)
Signalling relations curated in SPIKE. Organism: Homo sapiens.

Member of: SIN3A complex (complex)
Interacts with: DDX3X (IP) [PMID 17353931]; DNAAF5 (Y2H) [PMID 17145710]; HDAC1 (IP) [PMID 9150135, 16189514]; NSF (IP) [PMID 17353931]; GSPT1 (Y2H) [PMID 17145710]; DNAJA1 (Y2H) [PMID 17145710, 17353931]; DDOST (Y2H) [PMID 17145710, 17353931]; DES (Y2H) [PMID 17145710]; PCBP3 (Y2H) [PMID 17145710]; KIFBP (Y2H) [PMID 17145710, 17353931]; RPS3A (IP) [PMID 16169070]; GLS (Y2H) [PMID 17145710, 17353931]; SUFU (IP) [PMID 11960000, 16189514]; RGS10 (Y2H) [PMID 17145710, 17353931]; IKZF1 (IP) [PMID 16189514]; MAT2A (Y2H) [PMID 17145710, 17353931]; HSPB2 (IP) [PMID 17353931]; TADA3 (IP) [PMID 16169070]; DDX19B (Y2H) [PMID 17145710, 17353931]; NOL12 (Y2H) [PMID 17145710]; EIF3E (Y2H) [PMID 17145710, 17353931]; ARMC6 (Y2H) [PMID 17145710]; ATP5MG (Y2H) [PMID 17145710, 17353931]; SEPTIN6 (Y2H) [PMID 17145710]; MACF1 (Y2H) [PMID 17145710, 17353931]
Interacts with: YARS1 (Y2H) [PMID 17145710, 17353931]; RPN2 (Y2H) [PMID 17145710, 17353931]; NCLN (Y2H) [PMID 17145710]; YWHAG (Y2H) [PMID 17145710]; YWHAB (Y2H) [PMID 17145710]; INTS6 (IP) [PMID 17353931]; HSPB1 (Y2H) [PMID 17145710]; ATXN10 (Y2H) [PMID 17145710, 17353931]; NUP93 (Y2H) [PMID 17145710, 17353931]